# DEPDC5
Organism: Homo sapiens
Identifier: O75140
Protein name: GATOR1 complex protein DEPDC5

Regulation collected from pathway and interaction resources:
- MYC (Myc proto-oncogene protein) inhibits DEPDC5 [SPIKE; PMID 17093053]
- PIM1 (Serine/threonine-protein kinase pim-1) acts on DEPDC5 [PhosphoSite, REACH, Sparser; PMID 31548394]
- Signalling regulators without a cited paper, each acts on DEPDC5: AKT1 [PhosphoSite]
- AR (Androgen receptor) regulates transcription of DEPDC5 [HTRIdb; PMID 20610535]
- E2F6 (Transcription factor E2F6) represses transcription of DEPDC5 [JASPAR, ORegAnno, DoRothEA confidence A; PMID 22951020]
- Phosphorylation at Ser1530 by PIM1 [PhosphoSite, REACH, Sparser]; AKT1 [PhosphoSite]

Intercellular roles and location: intracellular